Possible Homo sapiens genes, matched automatically to the figure's text: CTNNB1, FGF20, FGF18, MYC, LRP6, TRAF6, SRC, JUN, SMAD3, MITF, MTOR
Possible Mus musculus genes, matched automatically to the figure's text: Ctnnb1, Fgf20, Fgf18, Myc, Lrp6, ras, ap, Apk, Traf6, Src, Jun, Smad3, Mitf, Mtor, Csl

Caption: Schematic of the signaling pathways related to breast cancer bone metastasis: the classic WNT pathway and the noncanonical WNT pathway, as well as the FGF-FGFR, RANK-RANKL, TGF, and Notch pathways, are all involved in the regulation of breast cancer bone metastasis.
Paper: The Signaling Pathways Associated With Breast Cancer Bone Metastasis. Xuelian Song, et al. Front Oncol. 2022;12:855609. PMC8965611, F5
Pathway figure: Signaling Pathways Associated With Breast Cancer Bone Metastasis
